Curated chemical-gene interactions, Comparative Toxicogenomics Database
Organism: Homo sapiens

The compound results in increased expression of mRNA:
- KLF4 (PMID 29104011)

The compound results in increased expression of protein:
- KLF4 (PMID 29104011)

Interactions in context:
- KLF4 protein promotes the reaction [the compound inhibits the reaction [malondialdehyde-low density lipoprotein, human results in increased expression of SELE protein]] (PMID 29104011)
- KLF4 protein promotes the reaction [the compound inhibits the reaction [malondialdehyde-low density lipoprotein, human results in increased expression of VCAM1 protein]] (PMID 29104011)
- MAP2K5 protein promotes the reaction [the compound results in increased expression of KLF4 mRNA] (PMID 29104011)
- MAP2K5 protein promotes the reaction [the compound results in increased expression of KLF4 protein] (PMID 29104011)
- MEF2A protein promotes the reaction [the compound results in increased expression of KLF4 mRNA] (PMID 29104011)
- MEF2A protein promotes the reaction [the compound results in increased expression of KLF4 protein] (PMID 29104011)
- the compound inhibits the reaction [malondialdehyde-low density lipoprotein, human results in decreased expression of KLF4 protein] (PMID 29104011)
- the compound inhibits the reaction [malondialdehyde-low density lipoprotein, human results in increased expression of SELE mRNA] (PMID 29104011)
- the compound inhibits the reaction [malondialdehyde-low density lipoprotein, human results in increased expression of SELE protein] (PMID 29104011)
- the compound inhibits the reaction [malondialdehyde-low density lipoprotein, human results in increased expression of VCAM1 mRNA] (PMID 29104011)
- the compound inhibits the reaction [malondialdehyde-low density lipoprotein, human results in increased expression of VCAM1 protein] (PMID 29104011)

Effects on cell and tissue processes:
- the compound results in decreased cellular response to oxidised low-density lipoprotein particle stimulus, in Brain, Microvessels, Endothelial Cells, Cells, Cultured (PMID 29104011)
- the compound results in increased positive regulation of ERK5 cascade, in Brain, Microvessels, Endothelial Cells, Cells, Cultured (PMID 29104011)
- [the compound results in increased positive regulation of ERK5 cascade] which results in increased activity of MEF2A protein, in Brain, Microvessels, Endothelial Cells, Cells, Cultured (PMID 29104011)
- [[the compound results in increased positive regulation of ERK5 cascade] which results in increased activity of MEF2A protein] which results in increased expression of KLF4 mRNA, in Brain, Microvessels, Endothelial Cells, Cells, Cultured (PMID 29104011)
- [[the compound results in increased positive regulation of ERK5 cascade] which results in increased activity of MEF2A protein] which results in increased expression of KLF4 protein, in Brain, Microvessels, Endothelial Cells, Cells, Cultured (PMID 29104011)
- KLF4 protein promotes the reaction [the compound inhibits the reaction [malondialdehyde-low density lipoprotein, human results in increased positive regulation of leukocyte adhesion to vascular endothelial cell]], in THP-1 Cells (PMID 29104011)
- the compound inhibits the reaction [malondialdehyde-low density lipoprotein, human results in increased positive regulation of leukocyte adhesion to vascular endothelial cell], in THP-1 Cells (PMID 29104011)

Compound: Oxytocin (MeSH D010121)
